Outer capsid protein VP4 (UniProt P11198, HMDBP14398); also called Hemagglutinin

Organism: Human rotavirus serotype 1 / strain 1076
Specific function: Spike-forming protein that mediates virion attachment to the host epithelial cell receptors and plays a major role in cell penetration, determination of host range restriction and virulence. Rotavirus attachment and entry into the host cell probably involves multiple sequential contacts between the outer capsid proteins VP4 and VP7, and the cell receptors. It is subsequently lost, together with VP7, following virus entry into the host cell. Following entry into the host cell, low intracellular or intravesicular Ca(2+) concentration probably causes the calcium-stabilized VP7 trimers to dissociate from the virion. This step is probably necessary for the membrane-disrupting entry step and the release of VP4, which is locked onto the virion by VP7. During the virus exit from the host cell, VP4 seems to be required to target the newly formed virions to the host cell lipid rafts.Forms the spike 'foot' and 'body' and acts as a membrane permeabilization protein that mediates release of viral particles from endosomal compartments into the cytoplasm. During entry, the part of VP5* that protrudes from the virus folds back on itself and reorganizes from a local dimer to a trimer. This reorganization may be linked to membrane penetration by exposing VP5* hydrophobic region. In integrin-dependent strains, VP5* targets the integrin heterodimer ITGA2/ITGB1 for cell attachment.Forms the head of the spikes and mediates the recognition of specific host cell surface glycans. It is the viral hemagglutinin and an important target of neutralizing antibodies. In sialic acid-dependent strains, VP8* binds to host cell sialic acid, most probably a ganglioside, providing the initial contact. In some other strains, VP8* mediates the attachment to histo-blood group antigens (HBGAs) for viral entry.
Domains: Rota_VP4_MID (PF17477), VP4_helical (PF17478)

Gene Ontology
Biological process: virion attachment to host cell; permeabilization of host organelle membrane involved in viral entry into host cell; viral entry via permeabilization of inner membrane
Cellular component: membrane; host cell plasma membrane; viral outer capsid; host cell endoplasmic reticulum-Golgi intermediate compartment; host cell rough endoplasmic reticulum; host cytoskeleton

References
PMID 16575520, PMID 11907248, PMID 2839714, PMID 3018754